3-n-butylphthalide
Rattus norvegicus, Comparative Toxicogenomics Database, MeSH C027125

Interactions in context:
- 3-n-butylphthalide promotes the reaction [Carbon Dioxide results in increased expression of AKT1 protein] (PMID 37661366)
- 3-n-butylphthalide promotes the reaction [Carbon Dioxide results in increased expression of BCL2 protein] (PMID 37661366)
- 3-n-butylphthalide promotes the reaction [Carbon Dioxide results in increased expression of IL2 mRNA] (PMID 37661366)
- 3-n-butylphthalide promotes the reaction [Carbon Dioxide results in increased expression of IL2 protein] (PMID 37661366)

Effects on cell and tissue processes:
- 3-n-butylphthalide inhibits the reaction [Carbon Dioxide results in decreased learning or memory], in Brain (PMID 37661366)
